potassium voltage-gated channel subfamily F member 1
KEGG ortholog K04899
Symbol: KCNF1, KV5.1

Functional classification:
KEGG Orthology (KO) > Brite Hierarchies > Protein families: signaling and cellular processes > Ion channels
Ion channels > Voltage-gated cation channels > Potassium channel, voltage-gated (Kv)

Genes in model organisms:
Homo sapiens (human): KCNF1
Mus musculus (house mouse): Kcnf1
Rattus norvegicus (rat): Kcnf1
Danio rerio (zebrafish): kcnf1b, kcnf1a

Cross-references:
GO: 0005251
TC: 1.A.1.2.18

References:
Su K et al. Isolation, characterization, and mapping of two human potassium channels. Biochem Biophys Res Commun 241:675-81 (1997) PMID:9434767
